Organism: Homo sapiens
Source: CollecTRI2
Regulator class: other regulator or complex
Content: signed links from curated resources and from text mining of abstracts (ExTRI2); counts in brackets are statements of an increase or a decrease

Repressed targets (3):
- PTEN (phosphatase and tensin homolog): GOA; PMID 21806946
- SOCS1 (suppressor of cytokine signaling 1): GOA; PMID 21806946
- PPP2CA (protein phosphatase 2 catalytic subunit alpha): GOA; PMID 21806946

Regulator: NTS (neurotensin)
